Relations of Homo sapiens MSANTD7 in Comparative Toxicogenomics Database, through Pathway Commons

MSANTD7 is affected by niclosamide [PMID 36318118].